Candidate Homo sapiens genes, from OCR of the figure and alias matching: HES1, SIX1, SHH, PAX6

Caption: Effects of BMP concentration on fate of ectodermal cells to induce epidermal, placodal, neural crest, and neural derivatives. Exposure of pluripotent stem cells to different concentrations of BMP4 results in differentiation towards different cell fates via activation of various downstream genes. High concentration of BMP4 results in activation of genes such as K18, which causes cells to differentiate towards epidermal fate. Medium concentration of BMP4, which can be due to the presence of some inhibitors such as Noggin, causes activation of SIX1 for differentiation towards pre-placodal ectoderm and subsequent placodal lineages including lens, olfactory, and otic placodes. However, in the presence of WNT, neural crest fate is induced. Activation of genes such as Hes1 can have an inhibitory effect on this pathway. Low concentration of BMP4, which can be the result of high levels of Noggin due to Shh signalling or the presence of Chordin, results in activation of PAX6, NCAD, and other genes that result in neural fate. (Generated using Biorender.com, accessed 6 September 2024)
Paper: Timing and Graded BMP Signalling Determines Fate of Neural Crest and Ectodermal Placode Derivatives from Pluripotent Stem Cells. Keshi Chung, et al. Biomedicines. 2024 Oct;12(10). PMC11504183, F1
Pathway figure: BMP concentration on fate of ectodermal cells to induce epidermal, placodal, neural crest, and neural derivatives
